Regulon: PdhR regulon
Organism: Vibrio parahaemolyticus RIMD 2210633
Source: RegPrecise 3
Regulator type: Transcription factor
Regulation mode: repressor
Size: 4 genes in 1 operons
Method: comparative genomics reconstruction; positions are relative to the first gene's start codon
Biological process: Pyruvate metabolism
Effector: Pyruvate
Regulator family: GntR/Others
Regulator locus tag: VP2520
Regulog: PdhR - Vibrionales

Regulated operons:
Operon pdhR-aceE-aceF-lpdA
  Sites: ATTGGTCAGACCAAT at -182 (score 6.3); ATTGGTATTACCAAT at -44 (score 6.1)
  pdhR (VP2520): Transcriptional repressor for pyruvate dehydrogenase complex
  aceE (VP2519): Pyruvate dehydrogenase E1 component (EC 1.2.4.1)
  aceF (VP2518): Dihydrolipoamide acetyltransferase component of pyruvate dehydrogenase complex (EC 2.3.1.12)
  lpdA (VP2517): Dihydrolipoamide dehydrogenase of pyruvate dehydrogenase complex (EC 1.8.1.4)
